Organism: Caldanaerobacter subterraneus subsp. tengcongensis (strain DSM 15242 / JCM 11007 / NBRC 100824 / MB4) (Thermoanaerobacter tengcongensis)

Member: Putative threonine-phosphate decarboxylase, gene cobD (TTE0380), UniProt Q8R5U4, EC 4.1.1.81
  O-phospho-L-threonine + H(+) = (R)-1-aminopropan-2-yl phosphate + CO2 [RHEA:11492]
  Cofactors: pyridoxal 5'-phosphate
Member: Cobyric acid synthase, gene cobQ (TTE0376), UniProt Q8RCP3
  Function: Catalyzes amidations at positions B, D, E, and G on adenosylcobyrinic A,C-diamide. NH(2) groups are provided by glutamine, and one molecule of ATP is hydrogenolyzed for each amidation.
  Evidence for the pathway: by sequence model

Sub-pathway: cob(II)yrinate a,c-diamide from sirohydrochlorin (anaerobic route)
Step 10 of 10: Cobyrinate a,c-diamide synthase, gene cbiA (TTE0375), UniProt Q8RCP4, EC 6.3.5.11
  cob(II)yrinate + 2 L-glutamine + 2 ATP + 2 H2O = cob(II)yrinate a,c diamide + 2 L-glutamate + 2 ADP + 2 phosphate + 2 H(+) [RHEA:26289]
  Cofactors: Mg(2+)
  Function: Catalyzes the ATP-dependent amidation of the two carboxylate groups at positions a and c of cobyrinate, using either L-glutamine or ammonia as the nitrogen source.
  Evidence for the pathway: by sequence model

Sub-pathway: adenosylcobalamin from cob(II)yrinate a,c-diamide
Step 7 of 7: Adenosylcobinamide-GDP ribazoletransferase, gene cobS (TTE0382), UniProt Q8RCN8, EC 2.7.8.26
  alpha-ribazole + adenosylcob(III)inamide-GDP = adenosylcob(III)alamin + GMP + H(+) [RHEA:16049]
  alpha-ribazole 5'-phosphate + adenosylcob(III)inamide-GDP = adenosylcob(III)alamin 5'-phosphate + GMP + H(+) [RHEA:23560]
  Cofactors: Mg(2+)
  Location: Cell membrane; Multi-pass membrane protein
  Function: Joins adenosylcobinamide-GDP and alpha-ribazole to generate adenosylcobalamin (Ado-cobalamin). Also synthesizes adenosylcobalamin 5'-phosphate from adenosylcobinamide-GDP and alpha-ribazole 5'-phosphate.
  Evidence for the pathway: by sequence model

Pathway: adenosylcobalamin biosynthesis (cofactor biosynthesis) in Caldanaerobacter subterraneus subsp. tengcongensis (strain DSM 15242 / JCM 11007 / NBRC 100824 / MB4) (Thermoanaerobacter tengcongensis).
